Relations of Homo sapiens CARMIL2 in Comparative Toxicogenomics Database, through Pathway Commons

CARMIL2 is affected by (+)-catechin [PMID 24763279]; 17beta-estradiol [PMID 31614463]; 4,4'-sulfonyldiphenol [PMID 30616060]; Aflatoxin B2 alpha [PMID 30157460]; all-trans-retinoic acid [PMID 33167477]; aristolochic acid A [PMID 33212167]; benzo[a]pyrene [PMID 27901495]; bisphenol A [PMID 31601247]; caffeine [PMID 35688186]; fulvestrant [PMID 31601247]; methylarsonous acid [PMID 24625837].